Reaction: L-proline + ATP + PRO-tRNAs = diphosphate + an L-prolyl-[tRNAPro] + AMP
Not balanced or not checked.
Compounds:
- L-proline (MNXM114; chebi:60039), C5H9NO2, charge 0, SMILES O=C([O-])[C@@H]1CCC[NH2+]1
- ATP (MNXM3; chebi:30616), C10H12N5O13P3, charge -4, SMILES NC1=NC=NC2=C1N=CN2[C@@H]1O[C@H](COP(=O)([O-])OP(=O)([O-])OP(=O)([O-])[O-])[C@@H](O)[C@H]1O
- PRO-tRNAs (MNXM680786; seedM:cpd27808), C28H34N11O21P3*, charge -3, SMILES [*]OP(=O)([O-])OC[C@H]1O[C@@H](N2C=CC(N)=NC2=O)[C@H](O)[C@@H]1OP(=O)([O-])OC[C@H]1O[C@@H](N2C=CC(N)=NC2=O)[C@H](O)[C@@H]1OP(=O)([O-])OC[C@H]1O[C@@H](N2C=NC3=C(N)N=CN=C32)[C@H](O)[C@@H]1O
- diphosphate (MNXM11; chebi:33019), HO7P2, charge -3, SMILES [H]OP(=O)([O-])OP(=O)([O-])[O-]
- an L-prolyl-[tRNAPro] (MNXM167416; metacycM:Charged-PRO-tRNAs), C33H42N12O22P3*, charge -2, SMILES [*]OP(=O)([O-])OC[C@H]1O[C@@H](N2C=CC(N)=NC2=O)[C@H](O)[C@@H]1OP(=O)([O-])OC[C@H]1O[C@@H](N2C=CC(N)=NC2=O)[C@H](O)[C@@H]1OP(=O)([O-])OC[C@H]1O[C@@H](N2C=NC3=C(N)N=CN=C32)[C@H](OC(=O)[C@@H]2CCC[NH2+]2)[C@@H]1O
- AMP (MNXM728294; chebi:456215), C10H12N5O7P, charge -2, SMILES NC1=NC=NC2=C1N=CN2[C@@H]1O[C@H](COP(=O)([O-])[O-])[C@@H](O)[C@H]1O

The same reaction in each source database:
- ModelSEED: ATP + L-Proline + PRO-tRNAs = PPi + AMP + H+ + Charged-PRO-tRNAs

Names: prolyl-s-RNA synthetase; L-proline:tRNAPro ligase (AMP-forming); PROLINE--TRNA-LIGASE-RXN.c; proline translase; proline-tRNA ligase; prolinyl-tRNA ligase; prolyl-tRNA synthetase; prolyl-transfer ribonucleate synthetase; prolyl-transfer ribonucleic acid synthetase; prolyl-transferRNA synthetase; PROLINE--TRNA-LIGASE-RXN.d; proline--tRNA ligase
EC numbers: 6.1.1.15 (proline--tRNA ligase)
Source identifiers: ModelSEED rxn20616, ModelSEED rxn38267
MetaNetX MNXR175664
